NFE2/Nrf2 repression
Key event 1417, AOP-Wiki

Level of organisation: Molecular
Upstream events: Suppression of Keap1 cysteine oxidation
Downstream events: Inhibition, Intestinal FXR; Activation of inflammation pathway; Increase, Oxidative Stress; Activation, HIF1α; Increase, Lipid peroxidation

Part of:
- NFE2/Nrf2 repression to steatosis (AOP 232, as molecular initiating event)
- Nrf2 inhibition leading to vascular disrupting effects via inflammation pathway (AOP 507, as molecular initiating event)
- Nrf2 inhibition leading to vascular disrupting effects through activating HIF1α, Semaphorin 6A, and Dll4-Notch pathway (AOP 508, as molecular initiating event)
- Nrf2 inhibition leading to vascular disrupting effects through activating apoptosis signal pathway and mitochondrial dysfunction (AOP 509, as molecular initiating event)
- Suppression of Keap1 cysteine oxidation leading to liver inflammation (AOP 615, as key event)